2-oxoglutarate dehydrogenase E2 component (dihydrolipoamide succinyltransferase)
KEGG ortholog K00658
Symbol: DLST, sucB
EC: 2.3.1.61

Reactions catalysed
* 2-Oxoadipate + CoA + NAD+ <=> Glutaryl-CoA + CO2 + NADH + H+ (R01933)
* Succinyl-CoA + Enzyme N6-(dihydrolipoyl)lysine <=> CoA + [Dihydrolipoyllysine-residue succinyltransferase] S-succinyldihydrolipoyllysine (R02570)
* Glutaryl-CoA + Enzyme N6-(dihydrolipoyl)lysine <=> CoA + [Dihydrolipoyllysine-residue succinyltransferase] S-glutaryldihydrolipoyllysine (R02571)
* 2-Oxoglutarate + CoA + NAD+ <=> Succinyl-CoA + CO2 + NADH + H+ (R08549)

Pathways
* Citrate cycle (TCA cycle) (map00020)
* Lysine degradation (map00310)
* Tryptophan metabolism (map00380)
* Lipoic acid metabolism (map00785)
* Metabolic pathways (map01100)
* Biosynthesis of secondary metabolites (map01110)
* Microbial metabolism in diverse environments (map01120)
* Carbon metabolism (map01200)
* 2-Oxocarboxylic acid metabolism (map01210)

Modules
* Citrate cycle (TCA cycle, Krebs cycle) (M00009)
* Citrate cycle, second carbon oxidation, 2-oxoglutarate => oxaloacetate (M00011)
* Lysine degradation, lysine => saccharopine => acetoacetyl-CoA (M00032)

Diseases
* Pheochromocytoma/paraganglioma syndrome (H02538)

Functional classification
* Enzymes > 2. Transferases > 2.3  Acyltransferases > 2.3.1  Transferring groups other than aminoacyl groups > 2.3.1.61  dihydrolipoyllysine-residue succinyltransferase
* Enzymes of 2-oxocarboxylic acid metabolism [br01601.html] > 2-Oxoacid oxidizing enzymes

Genes in model organisms
* Homo sapiens (human): DLST
* Mus musculus (house mouse): Dlst
* Drosophila melanogaster (fruit fly): CG5214
* Caenorhabditis elegans (nematode): dlst-1
* Saccharomyces cerevisiae (budding yeast): KGD2
* Arabidopsis thaliana (thale cress): AT4G26910, AT5G55070
* Escherichia coli K-12 MG1655: sucB
* Bacillus subtilis subsp. subtilis 168: odhB
* Rattus norvegicus (rat): Dlst
* Danio rerio (zebrafish): dlst
* Schizosaccharomyces pombe (fission yeast): kgd2
* Oryza sativa japonica (Japanese rice): 4335689, 9266803
* Pseudomonas aeruginosa PAO1: sucB

Cross-references
* COG: COG0508
* GO: 0004149

References
* Nakano K et al. Human dihydrolipoamide succinyltransferase: cDNA cloning and localization on chromosome 14q24.2-q24.3. Biochim Biophys Acta 1216:360-8 (1993) PMID:8268217
* Knapp JE et al. Crystal structure of the truncated cubic core component of the Escherichia coli 2-oxoglutarate dehydrogenase multienzyme complex. J Mol Biol 280:655-68 (1998) PMID:9677295
